Organism: Yersinia pseudotuberculosis serotype IB (strain PB1/+)

Sub-pathway: L-histidine from 5-phospho-alpha-D-ribose 1-diphosphate
Step 1 of 9: ATP phosphoribosyltransferase, gene hisG (YPTS_1671), UniProt B2JZN0, EC 2.4.2.17
  1-(5-phospho-beta-D-ribosyl)-ATP + diphosphate = 5-phospho-alpha-D-ribose 1-diphosphate + ATP [RHEA:18473]
  Cofactors: Mg(2+)
  Regulation: Feedback inhibited by histidine.
  Location: Cytoplasm
  Function: Catalyzes the condensation of ATP and 5-phosphoribose 1-diphosphate to form N'-(5'-phosphoribosyl)-ATP (PR-ATP). Has a crucial role in the pathway because the rate of histidine biosynthesis seems to be controlled primarily by regulation of HisG enzymatic activity.
  Evidence for the pathway: by sequence model
Step 4 of 9: 1-(5-phosphoribosyl)-5-[(5-phosphoribosylamino)methylideneamino] imidazole-4-carboxamide isomerase, gene hisA (YPTS_1666), UniProt B2JZM5, EC 5.3.1.16
  1-(5-phospho-beta-D-ribosyl)-5-[(5-phospho-beta-D-ribosylamino)methylideneamino]imidazole-4-carboxamide = 5-[(5-phospho-1-deoxy-D-ribulos-1-ylimino)methylamino]-1-(5-phospho-beta-D-ribosyl)imidazole-4-carboxamide [RHEA:15469]
  Location: Cytoplasm
  Evidence for the pathway: by sequence model
Step 5 of 9: Imidazole glycerol phosphate synthase subunit HisF, gene hisF (YPTS_1665), UniProt B2JZM4, EC 4.3.2.10
  5-[(5-phospho-1-deoxy-D-ribulos-1-ylimino)methylamino]-1-(5-phospho-beta-D-ribosyl)imidazole-4-carboxamide + L-glutamine = D-erythro-1-(imidazol-4-yl)glycerol 3-phosphate + 5-amino-1-(5-phospho-beta-D-ribosyl)imidazole-4-carboxamide + L-glutamate + H(+) [RHEA:24793]
  Location: Cytoplasm
  Evidence for the pathway: by sequence model
Step 7 of 9: Histidinol-phosphate aminotransferase, gene hisC (YPTS_1669), UniProt B2JZM8, EC 2.6.1.9
  L-histidinol phosphate + 2-oxoglutarate = 3-(imidazol-4-yl)-2-oxopropyl phosphate + L-glutamate [RHEA:23744]
  Cofactors: pyridoxal 5'-phosphate
  Evidence for the pathway: by sequence model

Pathway: L-histidine biosynthesis (amino-acid biosynthesis) in Yersinia pseudotuberculosis serotype IB (strain PB1/+).
